integrator complex subunit 13
KEGG ortholog K28447
Symbol: INTS13, ASUN

Genes in model organisms
- Homo sapiens (human): INTS13
- Drosophila melanogaster (fruit fly): asun
